# 11beta-Chloromethylestradiol
KEGG compound C14307
Also called: Org 4333

Properties:
- Formula: C19H25ClO2
- Exact mass: 320.1543
- Mol weight: 320.85

Cross-references:
- CAS: 71794-60-0
- PubChem: 17395307
- NIKKAJI: J945.320B
